Pathway figure: Schematic regulatory pathway of linagliptin in OSI-906-induced hepatic steatosis
Paper: Linagliptin Ameliorates Hepatic Steatosis via Non-Canonical Mechanisms in Mice Treated with a Dual Inhibitor of Insulin Receptor and IGF-1 Receptor. Tomoko Okuyama, et al. Int J Mol Sci. 2020 Nov;21(21):7815. PMC7672621, F9
Possible Homo sapiens genes, matched automatically to the figure's text: IGF1, IGF1R, NNMT

Caption: Schematic regulatory pathway of linagliptin in OSI-906-induced hepatic steatosis. Linagliptin improved hepatic steatosis induced by acute IR/IGF1R signaling inhibition with OSI-906 through an insulin signaling-independent pathway. Pathways involving perilipin-2 and NNMT have been proposed as possible mechanisms for the amelioration of OSI-906-induced hepatic steatosis by linagliptin.
